beta-Glc-(1->4)-Kdo-(2->4)-[beta-GlcN-(1->3)-alpha-Man-(1->5)]-Kdo-(2->6)-[lipid A] (Brucella) (cpd46253) in ModelSEED biochemistry

formula C150H271N5O52P2, charge -6, mass 3039.748; SMILES CCCCCCCCCCCCCCCC(=O)O[C@H](CCCCCCCCCCCCC)CC(=O)N[C@@H]1[C@@H](NC(=O)C[C@@H](CCCCCCCCC)OC(=O)CCCCCCCCCCCCCCC)[C@H](OC[C@H]2O[C@H](OP(=O)([O-])[O-])[C@H](NC(=O)C[C@@H](CCCCCCCCC)OC(=O)CCCCCCCCCCCCCCC)[C@@H](NC(=O)C[C@H](O)CCCCCCCCCCCCC)[C@@H]2O)O[C@H](CO[C@]2(C(=O)[O-])C[C@@H](O[C@]3(C(=O)[O-])C[C@@H](O[C@@H]4O[C@H](CO)[C@@H](O)[C@H](O)[C@H]4O)[C@@H](O)[C@@H]([C@H](O)CO)O3)[C@@H](O[C@@H]3O[C@H](CO)[C@@H](O)[C@H](O[C@@H]4O[C@H](CO)[C@@H](O)[C@H](O)[C@H]4N)[C@@H]3O)[C@@H]([C@H](O)CO)O2)[C@H]1OP(=O)([O-])[O-]; InChIKey ZPQJLCMWKWZRHA-ODGDRNOMSA-H

MetaCyc CPD2B4Q-26

Formed in:
- UDP-glucosamine + beta-Glc-(1->4)-Kdo-(2->4)-[alpha-Man-(1->5)]-Kdo-(2->6)-[lipid A] (Brucella) <=> UDP + 2 H+ + beta-Glc-(1->4)-Kdo-(2->4)-[beta-GlcN-(1->3)-alpha-Man-(1->5)]-Kdo-(2->6)-[lipid A] (Brucella) (rxn59702)
Consumed in:
- UDP-glucosamine + beta-Glc-(1->4)-Kdo-(2->4)-[beta-GlcN-(1->3)-alpha-Man-(1->5)]-Kdo-(2->6)-[lipid A] (Brucella) <=> UDP + H+ + beta-Glc-(1->4)-Kdo-(2->4)-[beta-GlcN-(1->4)-beta-GlcN-(1->3)-alpha-Man-(1->5)]-Kdo-(2->6)-[lipid A] (Brucella) (rxn58417)